OptFlux repository model iWV1314: Biotin Metabolism
Organism: an organism that the file does not name
9 reactions and 6 genes.

reaction | equation | compartment | EC | gene rule | PMID
Adenosylmethionine-8-amino-7-oxononanoate transaminase | S-adenosyl-L-methionine_C15H22N6O5S + 8-amino-7-oxononanoate_C9H17NO3 => 7,8-diaminononanoate_C9H20N2O2 + S-adenosyl-4-methylthio-2-oxobutanoate_C15H19N5O6S | mitochondria | 2.6.1.62 | AO090010000518 | -
Biotin holocarboxylase synthetase/biotin-protein ligase | biotin_C10H16N2O3S + ATP_C10H16N5O13P3 => biotinyl-5'-AMP_C20H28N7O9PS + diphosphate_H4O7P2 | cytosol | 6.3.4.9, 6.3.4.10, 6.3.4.11, 6.3.4.15 | AO090011000708 | -
Biotin holocarboxylase synthetase/biotin-protein ligase | biotinyl-5'-AMP_C20H28N7O9PS + apo-[carboxylase]_C7H13N3O2R2 => AMP_C10H14N5O7P + holo-[carboxylase]_C17H27N5O4SR2 | cytosol | 6.3.4.9, 6.3.4.10, 6.3.4.11, 6.3.4.15 | AO090011000708 | -
8-amino-7-oxononanoate synthase | L-alanine_C3H7NO2 + pimeloyl-CoA_C28H46N7O19P3S => coenzyme A_C21H36N7O16P3S + 8-amino-7-oxononanoate_C9H17NO3 + CO2_CO2 | cytosol | 2.3.1.47 | AO090009000589 | -
Adenosylmethionine-8-amino-7-oxononanoate transaminase | S-adenosyl-L-methionine_C15H22N6O5S + 8-amino-7-oxononanoate_C9H17NO3 => S-adenosyl-4-methylthio-2-oxobutanoate_C15H19N5O6S + 7,8-diaminononanoate_C9H20N2O2 | cytosol | 2.6.1.62 | AO090010000518 | -
Dethiobiotin synthase | 7,8-diaminononanoate_C9H20N2O2 + ATP_C10H16N5O13P3 + CO2_CO2 => phosphate_H3O4P + dethiobiotin_C10H18N2O3 + ADP_C10H15N5O10P2 | cytosol | 6.3.3.3 | AO090009000590 | -
Biotin synthase | sulfur_S + dethiobiotin_C10H18N2O3 + 2 S-adenosyl-L-methionine_C15H22N6O5S => 2 L-methionine_C5H11NO2S + biotin_C10H16N2O3S + 2 deoxyadenosine_C10H13N5O3 | cytosol | 2.8.1.6 | AO090005001069 | -
6-carboxyhexanoate-CoA ligase | pimelate_C7H12O4 + ATP_C10H16N5O13P3 + coenzyme A_C21H36N7O16P3S => AMP_C10H14N5O7P + pimeloyl-CoA_C28H46N7O19P3S + diphosphate_H4O7P2 | cytosol | 6.2.1.14 | - | -
8-amino-7-oxononanoate synthase | L-alanine_C3H7NO2 + pimeloyl-CoA_C28H46N7O19P3S => coenzyme A_C21H36N7O16P3S + 8-amino-7-oxononanoate_C9H17NO3 + CO2_CO2 | cytosol | 2.3.1.47 | AO090038000549 | -